Adenosine Blockage in Tumor Microenvironment and Improvement of Cancer Immunotherapy
Adenosine Blockage in Tumor Microenvironment and Improvement of Cancer Immunotherapy. Samaneh Arab, et al. Immune Netw. 2019 Aug;19(4):e23. PMC6722273, F2

. Inhibition of anti-tumor immune response. The purinergic pathway through adenosine molecules creates an immunosuppressive and tolerogenic condition in the tumor medium. The biologic function of different immune cells such as T cells, DCs, MDSCs, NK cells, macrophages, and neutrophils are influenced by adenosine, and aid in tumor progression.

Automatic matches of the figure's words to Homo sapiens gene names (unchecked): PGF, VEGFB, VEGFC, CD4, MFAP1, ENTPD1, CD8B, VEGFD, NT5E, CD8A, VEGFA
